MNXR145746: mycothiol reductase (glutathione exchange)

Reaction: Mycothiol (oxidized - dimer) + 2 glutathione = glutathione disulfide + 2 mycothiol (reduced)
Not balanced or not checked.
Compounds:
- Mycothiol (oxidized - dimer) (MNXM12305; biggM:mssg)
- glutathione (MNXM490899; chebi:57925), C10H16N3O6S, charge -1, SMILES [NH3+][C@@H](CCC(=O)N[C@@H](CS)C(=O)NCC(=O)[O-])C(=O)[O-]
- glutathione disulfide (MNXM1371191; chebi:58297), C20H30N6O12S2, charge -2, SMILES [NH3+][C@@H](CCC(=O)N[C@@H](CSSC[C@H](NC(=O)CC[C@H]([NH3+])C(=O)[O-])C(=O)NCC(=O)[O-])C(=O)NCC(=O)[O-])C(=O)[O-]
- mycothiol (reduced) (MNXM726901; seedM:cpd15996)

The same reaction in each source database:
- ModelSEED rxn10794 (mycothiol reductase (glutathione exchange); MYCTR2): Oxidized glutathione + 2 mycothiol (reduced) = 2 GSH + mycothiol (oxidized - dimer)
